Striatin-SG2NA-zinedin-caveolin1 complex
Rattus norvegicus, CORUM

Caveolin-1 may directly regulate the function of the proteins of the striatin family, by concentrating them within caveolin-enriched domains. Since Strn4 from rat was not available in the UniProt database at the time of annotation, the orthologous protein from mouse was used.

Functions: vesicle-mediated transport; calcium-mediated signaling; neuron differentiation
Cell line: brain
Purification: anti bait coimmunoprecipitation; pull down
Reference: PMID 11707266

Subunits (4):
- Strn4 (striatin 4): Striatin-4 
- Cav1 (caveolin 1): Caveolin-1
- Strn3 (striatin 3): Striatin-3 
- Strn (striatin): Striatin
